Organism: Bacillus subtilis (strain 168)

Member: GTP 3',8-cyclase, gene moaA (BSU36700), UniProt P39757, EC 4.1.99.22
  GTP + AH2 + S-adenosyl-L-methionine = (8S)-3',8-cyclo-7,8-dihydroguanosine 5'-triphosphate + 5'-deoxyadenosine + L-methionine + A + H(+) [RHEA:49576]
  Cofactors: [4Fe-4S] cluster
  Function: Catalyzes the cyclization of GTP to (8S)-3',8-cyclo-7,8-dihydroguanosine 5'-triphosphate (By similarity). Required for both nitrate assimilation and respiration.
  Evidence for the pathway: by sequence model
Member: Molybdenum cofactor biosynthesis protein B, gene moaB (BSU29460), UniProt O34457
  Function: May be involved in the biosynthesis of molybdopterin.
Member: Cyclic pyranopterin monophosphate synthase, gene moaC (BSU05960), UniProt O05520, EC 4.6.1.17
  (8S)-3',8-cyclo-7,8-dihydroguanosine 5'-triphosphate = cyclic pyranopterin phosphate + diphosphate [RHEA:49580]
  Evidence for the pathway: by sequence model
Member: Molybdopterin synthase sulfur carrier subunit, gene moaD (BSU14310), UniProt O31706
  Function: Involved in sulfur transfer in the conversion of molybdopterin precursor Z to molybdopterin.
Member: Molybdopterin synthase catalytic subunit, gene moaE (BSU14300), UniProt O31705, EC 2.8.1.12
  2 [molybdopterin-synthase sulfur-carrier protein]-C-terminal-Gly-aminoethanethioate + cyclic pyranopterin phosphate + H2O = molybdopterin + 2 [molybdopterin-synthase sulfur-carrier protein]-C-terminal Gly-Gly + 2 H(+) [RHEA:26333]
  Function: Converts molybdopterin precursor Z into molybdopterin. This requires the incorporation of two sulfur atoms into precursor Z to generate a dithiolene group. The sulfur is provided by MoaD (By similarity).
Member: Molybdopterin molybdenumtransferase, gene moeA (BSU14280), UniProt O31703, EC 2.10.1.1
  adenylyl-molybdopterin + molybdate = Mo-molybdopterin + AMP + H(+) [RHEA:35047]
  Cofactors: Mg(2+)
  Function: Catalyzes the insertion of molybdate into adenylated molybdopterin with the concomitant release of AMP.
Member: Molybdopterin-synthase adenylyltransferase, gene moeB (BSU14270), UniProt O31702, EC 2.7.7.80
  [molybdopterin-synthase sulfur-carrier protein]-C-terminal Gly-Gly + ATP + H(+) = [molybdopterin-synthase sulfur-carrier protein]-C-terminal Gly-Gly-AMP + diphosphate [RHEA:43616]
  Cofactors: Zn(2+)

Pathway: molybdopterin biosynthesis (cofactor biosynthesis) in Bacillus subtilis (strain 168).
